Relations of Homo sapiens FPGT in Recon X, through Pathway Commons
The pairs below are inferred automatically from reactions and complexes. Any citations are for those, not for the pair itself.

FPGT catalyses a step that follows the step catalysed by FCSK [PMID 12056818, 16086588]; GFUS.
FPGT controls consumption of GDP-L-fucose(2-); L-fucopyranose 1-phosphate.
FPGT controls production of GDP-L-fucose(2-); L-fucopyranose 1-phosphate.